# LldR regulon

Organism: Geobacter sp. M21
Source: RegPrecise 3
Regulator type: Transcription factor
Regulation mode: repressor
Size: 8 genes in 2 operons
Method: comparative genomics reconstruction; positions are relative to the first gene's start codon

Regulated operons:
Operon lldG-lldEF
  Sites: TTTTGGTCAGGCCAATT at -280 (score 4.6); ATTTGGTCATATCTATT at -172 (score 4)
  lldG (GM21_1315): L-lactate dehydrogenase, hypothetical protein subunit LldG
  lldEF (GM21_1314): L-lactate dehydrogenase, Fe-S oxidoreductase subunit LldE / L-lactate dehydrogenase, Iron-sulfur cluster-binding subunit LldF
Operon lldP-GM21_1317-GM21_1318-glcD-glcF-lldR
  Sites: AATAGATATGACCAAAT at -276 (score 4); AATTGGCCTGACCAAAA at -168 (score 4.6)
  lldP (GM21_1316): L-lactate permease
  GM21_1317: LrgA family protein
  GM21_1318: LrgB family protein
  glcD (GM21_1319): Predicted glycolate dehydrogenase, 2-subunit type (EC 1.1.99.14), iron-sulfur subunit GlcD
  glcF (GM21_1320): Predicted glycolate dehydrogenase, 2-subunit type (EC 1.1.99.14), iron-sulfur subunit GlcF
  lldR (GM21_1321): Lactate-responsive regulator LldR, GntR family

Biological process: Lactate utilization
Effector: L-lactate
Regulator family: GntR/Others
Regulator locus tag: GM21_1321
Regulog: LldR - Desulfuromonadales
